N1a-N1b:*-C2c:C1b-C1b
KEGG reaction class RC00024 (atom-type changes at the reaction centre, the different atoms and the matched atoms)

Substrate-product pairs:
Spermidine / N1-(3-Aminopropyl)agmatine
Agmatine / Arcaine
L-Ornithine / N(omega)-Hydroxyarginine
N2-Succinyl-L-arginine / N2-Succinyl-L-ornithine
L-Arginine / L-Ornithine
4-Aminobutanoate / 4-Guanidinobutanoate
beta-Alanine / 3-Guanidinopropanoate
Putrescine / Agmatine
Taurine / Taurocyamine
5-Amino-2-oxopentanoic acid / 5-Guanidino-2-oxopentanoate
D-Ornithine / D-Arginine
Glycine / Guanidinoacetate
Guanidinoproclavaminic acid / Proclavaminic acid

Reactions:
N1-(3-Aminopropyl)agmatine + H2O <=> Spermidine + Urea (R10347)
Agmatine + Urea <=> Arcaine + H2O (R01418)
N(omega)-Hydroxyarginine + H2O <=> L-Ornithine + Hydroxyurea (R10466)
N2-Succinyl-L-arginine + 2 H2O <=> N2-Succinyl-L-ornithine + CO2 + 2 Ammonia (R04189)
L-Arginine + 1-Amino-1-deoxy-scyllo-inositol 4-phosphate <=> L-Ornithine + 1-Guanidino-1-deoxy-scyllo-inositol 4-phosphate (R03477)
4-Guanidinobutanoate + H2O <=> 4-Aminobutanoate + Urea (R01990)
3-Guanidinopropanoate + H2O <=> beta-Alanine + Urea (R00913)
Agmatine + H2O <=> Putrescine + Urea (R01157)
L-Arginine + 4-Aminobutanoate <=> L-Ornithine + 4-Guanidinobutanoate (R01989)
L-Arginine + 2 H2O <=> L-Ornithine + CO2 + 2 Ammonia (R13308)
N1-Amidinostreptamine 6-phosphate + L-Arginine <=> Streptidine 6-phosphate + L-Ornithine (R05547)
Taurine + L-Arginine <=> Taurocyamine + L-Ornithine (R01686)
L-Arginine + L-Lysine <=> L-Ornithine + Homoarginine (R12506)
5-Amino-2-oxopentanoic acid + Urea <=> 5-Guanidino-2-oxopentanoate + H2O (R03250)
D-Arginine + H2O <=> D-Ornithine + Urea (R02458)
Guanidinoacetate + H2O <=> Glycine + Urea (R00775)
L-Arginine + Glycine <=> L-Ornithine + Guanidinoacetate (R00565)
Guanidinoproclavaminic acid + H2O <=> Proclavaminic acid + Urea (R05357)
L-Arginine + H2O <=> L-Ornithine + Urea (R00551)

Pathways:
Arginine biosynthesis (rn00220)
Glycine, serine and threonine metabolism (rn00260)
Arginine and proline metabolism (rn00330)
Clavulanic acid biosynthesis (rn00331)
Taurine and hypotaurine metabolism (rn00430)
D-Amino acid metabolism (rn00470)
Metabolic pathways (rn01100)
Biosynthesis of secondary metabolites (rn01110)
Biosynthesis of amino acids (rn01230)

Orthologs:
glycine amidinotransferase [EC:2.1.4.1] (K00613)
arginase [EC:3.5.3.1] (K01476)
agmatinase [EC:3.5.3.11] (K01480)
succinylarginine dihydrolase [EC:3.5.3.23] (K01484)
scyllo-inosamine-4-phosphate amidinotransferase 1 [EC:2.1.4.2] (K04340)
guanidinobutyrase [EC:3.5.3.7] (K12255)
proclavaminate amidinohydrolase [EC:3.5.3.22] (K12676)
Nomega-hydroxy-L-arginine amidinohydrolase [EC:3.5.3.25] (K19723)
guanidinobutyrase / D-arginase [EC:3.5.3.7 3.5.3.10] (K25365)
taurocyamine/4-guanidinobutanoate/3-guanidinopropanoate hydrolase [EC:3.5.3.- 3.5.3.7 3.5.3.17] (K27001)
arginine dihydrolase [EC:3.5.3.27] (K27545)
N1-aminopropylagmatine ureohydrolase [EC:3.5.3.24] (K27683)
